Organism: Homo sapiens
Source: CORUM
Cell line: HEK 293T cells
Purification: anti tag coimmunoprecipitation
Reference: PMID 11894095

Subunits (2):
- CBL (Cbl proto-oncogene): E3 ubiquitin-protein ligase CBL
- SH3KBP1 (SH3 domain containing kinase binding protein 1): SH3 domain-containing kinase-binding protein 1

Complex: CBL-SH3KBP1 complex
Synonyms: CIN85-CBL complex
Functions: cytoplasm; endocytosis; vesicle budding from membrane; vesicle organization; B cell receptor signaling pathway
